A drug

[Properties]
- Formula: C25H43N13O10
- Exact mass: 685.3256
- Mol weight: 685.69
- Source: Streptomyces griseoverticillatus

[Efficacy]
- Antibacterial (tuberculostatic), Protein biosynthesis inhibitor

[Interactions]
- Drug interaction

[Class]
- Antibacterial
- DG01966  Antitubercular

This drug is Enviomycin (INN).
KEGG drug D07897

[Classification]
- Anatomical Therapeutic Chemical (ATC) classification > J ANTIINFECTIVES FOR SYSTEMIC USE > J04 ANTIMYCOBACTERIALS > J04A DRUGS FOR TREATMENT OF TUBERCULOSIS > J04AB Antibiotics > J04AB06 Enviomycin
- Drug groups > Antibacterial > DG01966  Antitubercular > DG01219  Enviomycin
- Antimicrobials > Antibacterials > Protein biosynthesis inhibitor > Aminoglycoside

[Comment]
- Natural product
- Polypeptide
- ATC code: J04AB06
- Chemical structure group: DG01219

[Cross-references]
- CAS: 33103-22-9
- PubChem: 96024593
- LigandBox: D07897
- NIKKAJI: J34.315C
